Relations of Homo sapiens ARF4-AS1 in Comparative Toxicogenomics Database, through Pathway Commons

ARF4-AS1 is affected by aristolochic acid A [PMID 33212167].